Level of organisation: Cellular
Cell type: cell
Organ: organ
Component: process regulation of beta-catenin-TCF complex assembly (GO:1904863), object beta-catenin-TCF complex (GO:1990907), action occurrence
Upstream events: Increase, porcupine-induced Wnt secretion and Wnt signaling activation
Downstream events: Epithelial Mesenchymal Transition
Taxa (evidence): Homo sapiens (high)
Life stages: All life stages (moderate)
Sex: Unspecific (high)

Name: beta-catenin activation
Key event 1755, AOP-Wiki

Part of:
- Increase in reactive oxygen species (ROS) leading to human treatment-resistant gastric cancer (AOP 298, as key event)

How it works:
Upon the Wnt signaling activation, beta-catenin is stabilized and activated via inhibition of the phosphorylation by GSK3beta (Huang et al., 2019). Once the beta-catenin is stabilized, it translocates into the nucleus and enhances the expression of target genes of Wnt/beta-catenin signaling pathway (Huang et al., 2019). Beta-catenin activation is related to cancer (Tanabe, 2014).
Dishevelled (DVL), a positive regulator of Wnt signaling, forms the complex with FZD and leads to trigger the Wnt signaling together with Wnt coreceptor low-density lipoprotein (LDL) receptor-related protein 6 (LRP6) (Clevers & Nusse, 2012; Jiang, et al., 2015). DVL, however, has a controversial role to promote Wnt receptor degradation (Jiang et al., 2015). Meanwhile, DVL-dependent regulation of FZD level is involved in mTORC1 signaling suppression via Wnt/beta-catenin signaling (Zeng et al., 2018). The recruitment of Axin to the DVL-FZD complex induces the beta-catenin stabilization and activation. The stabilized beta-catenin translocates into the nucleus, which forms the complex with TCF to induce the up-regulated expression of proliferation-related genes.

How it is measured or detected:
The beta-catenin level in nucleus is measured by immunoblotting with anti-beta-catenin antibody (Huang et al., 2019).
The beta-catenin nuclear translocation is measured by immunofluorescence assay (Huang et al., 2019).
Activity of beta-catenin is measured by Wnt/beta-catenin activity assay, in which the vector containing the firefly luciferase gene controlled by TCF/LEF binding sites is transfected in the cells (Naujok et al., 2014).

Taxonomic applicability:
Beta-catenin is stabilized and translocated into nucleus in Homo sapiens (Huang et al., 2019).
Beta-catenin is activated in Homo sapiens (Huang et al., 2019) (Naujok et al., 2014).

References:
Clevers, H., & Nusse, R. (2012). Wnt/beta-catenin signaling and disease. Cell, 149(6), 1192-1205. doi:10.1016/j.cell.2012.05.012
Huang, J. Q., Wei, F. K., Xu, X. L., Ye, S. X., Song, J. W., Ding, P. K., . . . Gong, L. Y. (2019). SOX9 drives the epithelial-mesenchymal transition in non-small-cell lung cancer through the Wnt/beta-catenin pathway. J Transl Med, 17(1), 143. doi:10.1186/s12967-019-1895-2
Jiang, X., Charlat, O., Zamponi, R., Yang, Y., & Cong, F. (2015). Dishevelled promotes Wnt receptor degradation through recruitment of ZNRF3/RNF43 E3 ubiquitin ligases. Mol Cell, 58(3), 522-533. doi:10.1016/j.molcel.2015.03.015
Naujok, O., Lentes, J., Diekmann, U., Davenport, C., & Lenzen, S. (2014). Cytotoxicity and activation of the Wnt/beta-catenin pathway in mouse embryonic stem cells treated with four GSK3 inhibitors. BMC Res Notes, 7, 273. doi:10.1186/1756-0500-7-273
Tanabe, S. (2014). Role of mesenchymal stem cells in cell life and their signaling. World journal of stem cells, 6(1), 24-32. doi:10.4252/wjsc.v6.i1.24
Zeng, H., Lu, B., Zamponi, R., Yang, Z., Wetzel, K., Loureiro, J., . . . Cong, F. (2018). mTORC1 signaling suppresses Wnt/beta-catenin signaling through DVL-dependent regulation of Wnt receptor FZD level. Proc Natl Acad Sci U S A, 115(44), E10362-E10369. doi:10.1073/pnas.1808575115